Automatic matches of the figure's words to Homo sapiens gene names (unchecked): CIT, DHDDS, MAL, MRTFA, TIRAP, PNMA1, GSTZ1

Caption: (a) The Weimberg pathway is heterologous to E. coli, however, it provides an efficient route for xylose assimilation that bypasses the central carbon metabolism and most biomass precursor molecules. To the left of the Weimberg pathway is shown the natural route for xylose assimilation in E. coli through the pentose phosphate pathway. Succinate dehydrogenase, which converts succinate to fumarate is an ideal candidate as a metabolic valve (shown in blue) as it allows flux to the TCA cycle and supports gluconeogenic pathways for cell growth. (b) The orthogonal routes for ethylene glycol assimilation examined in this study. Malic enzyme is an ideal candidate for a metabolic valve (shown in blue) as malate decarboxylation to pyruvate can support cell growth. The degree to which the pathway overlaps with the central carbon metabolism is captured by the orthogonality score for each specific pathway.
Paper: Redesigning metabolism based on orthogonality principles. Aditya Vikram Pandit, et al. Nat Commun. 2017;8:15188. PMC5459945, F4
Pathway figure: Redesigning metabolism based on orthogonality principles
